Curated chemical-gene interactions, Comparative Toxicogenomics Database
Organism: Homo sapiens

The compound results in increased expression of mRNA:
- CCN5, GREB1, PGR, PRSS23, TFF1 (PMID 23384675)
- CXCL12 (PMID 22549810)
- ESR2 (PMID 34499926)

The compound results in decreased activity of protein:
- HSD11B1, HSD11B2 (PMID 23333641)
- AR (PMID 11861975)
- CYP17A1 (PMID 24451217)
- ESR2 (PMID 24994688)
- HSD17B3 (PMID 20522127)

The compound results in increased phosphorylation of protein:
- EGFR, MAPK1, MAPK3 (PMID 28426875)

The compound binds to protein:
- ESR1 (PMID 11162928)
- ESR2 (PMID 34499926)
- ESRRG (PMID 32278787)

The compound results in increased expression of protein:
- CXCL12 (PMID 22549810)

The compound results in decreased expression of mRNA:
- CYP19A1 (PMID 22120136)

The compound results in increased activity of protein:
- ESR1 (PMID 20143881)

Interactions in context:
- the compound binds to and results in decreased activity of AR protein (PMID 10999957, 11861976, 15026081)
- the compound inhibits the reaction [[6-fluorotestosterone co-treated with Norgestrel] binds to and results in increased activity of AR protein] (PMID 33049310)
- the compound inhibits the reaction [Dihydrotestosterone binds to and results in increased activity of AR protein] (PMID 11861976, 15483189, 15840436)
- the compound inhibits the reaction [Dihydrotestosterone results in increased activity of AR protein] (PMID 15026081)
- the compound inhibits the reaction [Estradiol results in increased activity of AR protein] (PMID 15026081)
- the compound inhibits the reaction [Metribolone binds to and results in increased activity of AR protein] (PMID 15589981)
- the compound inhibits the reaction [Stanozolol binds to and results in increased activity of AR protein] (PMID 28009930)
- ESR1 protein inhibits the reaction [the compound results in increased expression of CCN5 mRNA] (PMID 23384675)
- CXCL12 mRNA affects the susceptibility to the compound (PMID 22549810)
- Fulvestrant inhibits the reaction [the compound results in increased expression of CXCL12 mRNA] (PMID 22549810)
- Fulvestrant inhibits the reaction [the compound results in increased expression of CXCL12 protein] (PMID 22549810)
- the compound promotes the reaction [Poly I-C results in increased expression of CXCL8 protein] (PMID 30017638)
- CXCR4 protein results in decreased susceptibility to the compound (PMID 22549810)
- the compound binds to and results in decreased activity of CYP19A1 protein (PMID 22120136)
- the compound inhibits the reaction [CYP19A1 protein results in increased metabolism of Androstenedione] (PMID 22120136)
- the compound binds to and results in increased activity of ESR1 protein (PMID 10579340, 10774817, 10999957)
- the compound inhibits the reaction [Coumestrol binds to ESR1 protein modified form] (PMID 29152682)
- the compound inhibits the reaction [Genistein binds to and results in increased activity of ESR1 protein] (PMID 11861976)
- the compound promotes the reaction [Genistein binds to and results in increased activity of ESR1 protein] (PMID 11861976)
- ESR1 protein inhibits the reaction [the compound results in increased expression of GREB1 mRNA] (PMID 23384675)
- ESR1 protein inhibits the reaction [the compound results in increased expression of PGR mRNA] (PMID 23384675)
- ESR1 protein inhibits the reaction [the compound results in increased expression of PRSS23 mRNA] (PMID 23384675)
- ESR1 protein inhibits the reaction [the compound results in increased expression of TFF1 mRNA] (PMID 23384675)
- the compound binds to and results in decreased activity of ESR2 protein (PMID 10579340, 10999957, 11861976)
- the compound binds to and results in increased activity of ESR2 protein (PMID 15840436)
- the compound inhibits the reaction [Estradiol results in increased expression of ESR2 mRNA] (PMID 34499926)
- the compound inhibits the reaction [Genistein binds to and results in increased activity of ESR2 protein] (PMID 11861976)
- the compound binds to and results in increased activity of ESRRG protein (PMID 31127318)
- the compound inhibits the reaction [afimoxifene binds to and results in decreased activity of ESRRG protein] (PMID 31127318)
- NADP analog inhibits the reaction [the compound results in decreased activity of HSD17B3 protein] (PMID 20522127)
- the compound promotes the reaction [Poly I-C results in increased expression of IL1B protein] (PMID 30017638)
- the compound promotes the reaction [Poly I-C results in increased expression of IL33 protein] (PMID 30017638)
- the compound binds to and results in increased activity of NR1I2 protein (PMID 33049310)
- the compound promotes the reaction [Poly I-C results in increased expression of TNF protein] (PMID 30017638)

Effects on cell and tissue processes:
- [aristolochic acid I affects cellular metabolic process] which results in increased abundance of the compound, in Kidney, Cell Line (PMID 33212167)
- the compound results in increased cellular response to DNA damage stimulus, in Spleen, Lymphocytes, Cell Line (PMID 19591892)
- the compound results in increased positive regulation of cell population proliferation, in Mammary Glands, Human, Cell Line, Tumor (PMID 28426875)

Compound: 2,2-bis(4-hydroxyphenyl)-1,1,1-trichloroethane (MeSH C404910)
